Possible Homo sapiens genes, matched automatically to the figure's text: IL17A, IL22, SERPINB3, ITGAX, IL6, CXCL8

Caption: Non-melanoma skin cells, such as basal cell carcinoma (BCC) and squamous cell carcinoma (SCC), express receptors for IL-17 and IL-22 and Nardinocchi et al. [] show that these factors can increase tumor cell proliferation and migration in vitro. The enhanced proliferation and migration of BCC and SCC cell lines in response to IL-17 and IL-22 is associated with the induction of IL-6 and IL-8. The recruitment of myeloid cells (CD11c+) may constitute one of the pro-tumorigenic mechanisms of action of Th17 cells. Th17 and Th22 cells are depicted in the figure, but the cellular source of their signature cytokines in skin cancer remains to be determined. Using xenograft assays, Nardinocchi et al. show that these cytokines also accelerate tumor growth in vivo. IL-17 treatment of the SCC cell line CAL 27 induced NF-κB signaling in these cells and IL-22 treatment activated the Erk1/2 and STAT3 signaling pathway, which may be responsible for tumor progression.
Paper: Th17 cytokines in non-melanoma skin cancer. Florencia McAllister, et al. Eur J Immunol. ;45(3):692-694. PMC4461870, F1
Pathway figure: Th17 cytokines in non-melanoma skin cancer
